MNXR182579: folylpolyglutamyl synthetase

Reaction: tetrahydropteroyltri-L-glutamate (MNXM1103841) + 4 H(+) (MNXM1) + ADP (MNXM40333) + phosphate (MNXM9) = THF-L-glutamate (MNXM1104336) + ATP (MNXM3) + L-glutamate (MNXM741173)
Mass and charge balanced.
Compounds:
- tetrahydropteroyltri-L-glutamate (MNXM1103841; chebi:58140), C29H33N9O12, charge -4, SMILES NC1=NC2=C(N[C@@H](CNC3=CC=C(C(=O)N[C@@H](CCC(=O)N[C@@H](CCC(=O)N[C@@H](CCC(=O)[O-])C(=O)[O-])C(=O)[O-])C(=O)[O-])C=C3)CN2)C(=O)N1
- H(+) (MNXM1; mnx:PROTON), H, charge 1, SMILES [H+]
- ADP (MNXM40333; chebi:456216), C10H12N5O10P2, charge -3, SMILES NC1=NC=NC2=C1N=CN2[C@@H]1O[C@H](COP(=O)([O-])OP(=O)([O-])[O-])[C@@H](O)[C@H]1O
- phosphate (MNXM9; chebi:43474), HO4P, charge -2, SMILES [H]OP(=O)([O-])[O-]
- THF-L-glutamate (MNXM1104336; keggC:C09332), C24H30N8O9, charge 0, SMILES NC1=NC2=C(N[C@@H](CNC3=CC=C(C(=O)N[C@@H](CCC(=O)N[C@@H](CCC(=O)O)C(=O)O)C(=O)O)C=C3)CN2)C(=O)N1
- ATP (MNXM3; chebi:30616), C10H12N5O13P3, charge -4, SMILES NC1=NC=NC2=C1N=CN2[C@@H]1O[C@H](COP(=O)([O-])OP(=O)([O-])OP(=O)([O-])[O-])[C@@H](O)[C@H]1O
- L-glutamate (MNXM741173; chebi:29985), C5H8NO4, charge -1, SMILES [NH3+][C@@H](CCC(=O)[O-])C(=O)[O-]
EC numbers: 6.3.2.17 (tetrahydrofolate synthase)

The same reaction in each source database:
- ModelSEED rxn38875 (folylpolyglutamyl synthetase; FOLYLPOLYGLUTAMATESYNTH-RXN.c.chlamyexp.CPD-1301_CPD-5725; folate polyglutamate synthetase; folylpoly-gamma-glutamate synthetase; folylpolyglutamate synthetase): ATP + L-Glutamate + Tetrahydrofolyl-[Glu](2) = ADP + Phosphate + H+ + tetrahydropteroyl tri-L-glutamate
